Ndrg1 (MGI:MGI:1341799)
GO-CAM causal activity model. Organism: Mus musculus.

Annotated activities:
- Ndrg1 acts causally upstream of or within mast cell activation [PMID 12804568]